Pathway figure: Schematic model of nuclear factor erythroid 2-related factor 2 (Nrf2) activation by phospho-p62 (A)
Paper: Activation of p62/SQSTM1–Keap1–Nuclear Factor Erythroid 2-Related Factor 2 Pathway in Cancer. Yoshinobu Ichimura, et al. Front Oncol. 2018;8:210. PMC5999793, F3
Automatic matches of the figure's words to Homo sapiens gene names (unchecked): HYCC1, KEAP1, GABPA, NFE2L2, GTF2H1, SQSTM1, KHDRBS1, NUP62, DCTN4, PSMA1, PSMA2, PSMA3, PSMA4, PSMA5, PSMA6, PSMA7, PSMA8, PSMB1, PSMB10, PSMB2, PSMB3, PSMB4, PSMB5, PSMB6, PSMB7, PSMB8, PSMB9, PSMC1, PSMC2, PSMC3, PSMC4, PSMC5, PSMC6, PSMD1, PSMD10, PSMD11, PSMD12, PSMD13, PSMD14, PSMD2, PSMD3, PSMD4, PSMD5, PSMD6, PSMD7, PSMD8, PSMD9, PSME1, PSME2, PSME3, PSMF1, SEM1, USP5

Caption: Schematic model of nuclear factor erythroid 2-related factor 2 (Nrf2) activation by phospho-p62 (A). In normal cells, the ETGE and DLGex motifs of Nrf2 bind to the Keap1DC domain, which promotes ubiquitination of Nrf2 followed by its proteasomal degradation. (B) In human hepatocellular carcinoma cells, phospho-p62 (pS349) competitively interacts with the DLGex site on Keap1DC, resulting in the translocation of Nrf2 into nucleus. (C) K67 binds to Keap1DC at higher affinity than phosphor-p62, whereas the DLGex motif of Nrf2 binds to Keap1DC with covering K67. Nrf2 is eventually ubiquitinated and degraded by the proteasome.
